7-cyano-7-deazaguanine biosynthesis in Prochlorococcus marinus (strain NATL2A)

Class: Purine metabolism

Member: 7-cyano-7-deazaguanine synthase, gene queC (PMN2A_1293), UniProt Q46I95, EC 6.3.4.20
  7-carboxy-7-carbaguanine + NH4(+) + 2 ATP => 7-cyano-7-carbaguanine + 2 AMP + 2 diphosphate + 2 H(+) [RHEA:27982]
  7-carboxy-7-carbaguanine + ATP + H(+) => 7-carboxyadenylyl-7-carbaguanine + diphosphate [RHEA:85175]
  7-carboxyadenylyl-7-carbaguanine + NH4(+) => 7-amido-7-carbaguanine + AMP + 2 H(+) [RHEA:85179]
  7-amido-7-carbaguanine + ATP => 7-iminomethyladenylyl-7-carbaguanine + diphosphate [RHEA:85183]
  7-iminomethyladenylyl-7-carbaguanine => 7-cyano-7-carbaguanine + AMP + H(+) [RHEA:85187]
  Cofactors: Zn(2+)
  Evidence for the pathway: by sequence model
